Reactions and enzymes of one metabolic pathway
- no enzyme assigned; all-trans-zeta-carotene desaturase (EC 1.3.99.26); phytoene desaturase (neurosporene-forming) (EC 1.3.99.28); phytoene desaturase (3,4-didehydrolycopene-forming) (EC 1.3.99.30); phytoene desaturase (lycopene-forming) (EC 1.3.99.31): all-trans-neurosporene + acceptor = all-trans-lycopene + reduced acceptor
   note: This reaction is catalyzed by several enzymes involved in carotenoid biosynthesis by different organisms. Different enzymes catalyze different number of successive desaturation steps, ending with different end products.  Enzymes known to catalyze this reaction include |FRAME: RXN-12411 "EC 1.3.99.26, all-trans-ζ-carotene desaturase"|, |FRAME: RXN-12414 "EC 1.3.99.31, phytoene desaturase (lycopene-forming)"|, and |FRAME: RXN-12413 "EC 1.3.99.30, phytoene desaturase (3,4-didehydrolycopene-forming)"|.; natural substrates, generic
   ids: MetaCyc RXN-12412; BRENDA BR49671
- 1-hydroxycarotenoid 3,4-desaturase (EC 1.3.99.27); phytoene desaturase (3,4-didehydrolycopene-forming) (EC 1.3.99.30); 1-hydroxy-2-isopentenylcarotenoid 3,4-desaturase (EC 1.3.99.37): 1-hydroxy-1,2-dihydrolycopene + acceptor = 1-hydroxy-3,4-didehydro-1,2-dihydrolycopene + reduced acceptor
   note: natural substrates, generic
   ids: KEGG R07520; MetaCyc RXN-11647; BRENDA BR49672
- 1-hydroxycarotenoid 3,4-desaturase (EC 1.3.99.27); 1-hydroxy-2-isopentenylcarotenoid 3,4-desaturase (EC 1.3.99.37); no enzyme assigned: 1-methoxy-1'-hydroxy-3,4-didehydrolycopene + acceptor = 1-methoxy-1'-hydroxy-3,4,3',4'-tetradehydrolycopene + reduced acceptor
   note: Undefined cofactors participate in this reaction.; natural substrates, generic
   ids: MetaCyc RXN-11650; BRENDA BS413819
- carotenoid 1,2-hydratase (EC 4.2.1.131): 1-hydroxy-1,2-dihydrolycopene = lycopene + H2O
   note: In |FRAME: TAX-28068| |CITS: [12745254]| and |FRAME: TAX-1058| |CITS: [21590288]| both |FRAME: CPD-11447| and |FRAME: CPD-13714| are formed, whereas |FRAME: TAX-1061| |CITS: [12745254]| only gives |FRAME: CPD-11447|. Also acts on |FRAME: NEUROSPORENE| giving |FRAME: CPD-11463| with both organism but only |FRAME: CPD-12626| with |FRAME: TAX-28068|.; natural substrates
   ids: KEGG R07519; MetaCyc RXN-10643; SABIO-RK 15627; BRENDA BR49811
- spheroidene monooxygenase (EC 1.14.15.9): spirilloxanthin + reduced ferredoxin + O2 = 2-oxospirilloxanthin + oxidized ferredoxin + H2O
   note: natural substrates, generic, protein
   ids: KEGG R07525; MetaCyc RXN-11652; BRENDA BR50110,BS415327
- spheroidene monooxygenase (EC 1.14.15.9): 2-oxospirilloxanthin + 4 reduced ferredoxin [iron-sulfur] cluster + 2 O2 = 2,2'-dioxospirilloxanthin + 4 oxidized ferredoxin [iron-sulfur] cluster + 3 H2O
   note: natural substrates, generic, protein
   ids: KEGG R07526; MetaCyc RXN-11653; BRENDA BR50111
-  (EC 2.1.1); demethylspheroidene O-methyltransferase (EC 2.1.1.210): S-adenosyl-L-methionine + 1-hydroxy-3,4-didehydrolycopene = S-adenosyl-L-homocysteine + 1-methoxy-3,4-didehydrolycopene
   note: hydroxyneurosporene methyltransferase(crtF); natural substrates
   ids: KEGG R07521; MetaCyc RXN-11648; BRENDA BS415221
-  (EC 2.1.1); demethylspheroidene O-methyltransferase (EC 2.1.1.210): Hydroxyspirilloxanthin + S-Adenosyl-L-methionine <=> Spirilloxanthin + S-Adenosyl-L-homocysteine
   note: hydroxyneurosporene methyltransferase(crtF); natural substrates
   ids: KEGG R07524; MetaCyc RXN-11651
- no enzyme assigned; carotenoid 1,2-hydratase (EC 4.2.1.131): Anhydrorhodovibrin + H2O <=> Rhodovibrin
   note: hydroxyneurosporene dehydrogenase(crtC); natural substrates
   ids: KEGG R07522; MetaCyc RXN-11649
Gene names in square brackets are Swiss-Prot proteins with that EC number.

Pathway: spirilloxanthin and 2,2'-diketo-spirilloxanthin biosynthesis (MetaCyc pathway; reactions matched in BKMS-react)